Relations of Homo sapiens DUOXA2 in Comparative Toxicogenomics Database, through Pathway Commons

DUOXA2 is affected by Lactic Acid [PMID 30851411]; Resveratrol [PMID 23557933]; benzo[a]pyrene [PMID 27901495]; fonofos [PMID 22847954]; methotrexate [PMID 24449571]; nickel atom [PMID 25583101]; parathion [PMID 22847954]; sodium arsenite [PMID 34032870]; terbufos [PMID 22847954].